Organism: Murine polyomavirus
Source: Phospho.ELM

Substrates and sites (1):
- P12906: Y250 RLPSLLSNPTYSVMRSHSFPP; Y315 LEPLEEEEEEYMPMEDLYLDI; PMID 8578591

Kinase or kinase group: SRC
